# Albomaculine
KEGG compound C08515

Properties
Formula: C19H23NO5
Exact mass: 345.1576
Mol weight: 345.39

Cross-references
CAS: 668-63-3
PubChem: 10708
KNApSAcK: C00001559
NIKKAJI: J117.978K
